L-leucine biosynthesis in Streptococcus pneumoniae (strain ATCC BAA-255 / R6)

Class: Amino-acid biosynthesis

Sub-pathway: L-leucine from 3-methyl-2-oxobutanoate
Step 3 of 4: 3-isopropylmalate dehydrogenase, gene leuB (spr1135), UniProt Q8DPJ4, EC 1.1.1.85
  (2R,3S)-3-isopropylmalate + NAD(+) = 4-methyl-2-oxopentanoate + CO2 + NADH [RHEA:32271]
  Cofactors: Mg(2+), Mn(2+)
  Location: Cytoplasm
  Evidence for the pathway: by sequence model
